COA SYNTHESIS in Thermotoga maritima MSB8
Subsystem of Published model T_Maritima, a genome-scale metabolic model of Thermotoga maritima MSB8. It holds 1 reaction and 1 gene.
The model file names no subsystems; reactions are grouped by the subsystem or pathway that their identifiers have in BiGG, VMH, KEGG or MetaCyc, so a group may be only a fragment of its pathway.

1. pantetheine-phosphate adenylyltransferase
   ATP + H+ + Pantetheine 4'-phosphate <-> Dephospho-CoA + Diphosphate  (cytoplasm)
   Genes: TM_0741